Uncharacterized ABC transporter ATP-binding protein ybbL (ybbL, b0490, UniProt P77279)

Organism: Escherichia coli K-12 MG1655
EC: 7.2.2.-
Location: Cytoplasmic
General function: Involved in nucleotide binding
Specific function: Specific function unknown

Gene Ontology
Function: adenyl nucleotide binding; adenyl ribonucleotide binding; ATP binding; ATPase activity; binding; catalytic activity; hydrolase activity; hydrolase activity, acting on acid anhydrides; hydrolase activity, acting on acid anhydrides, in phosphorus-containing anhydrides; nucleoside binding; nucleoside-triphosphatase activity; nucleotide binding; purine nucleoside binding; pyrophosphatase activity

References
PMID 9278503, PMID 16738553